PKP3 (plakophilin 3)
Homo sapiens, PhosphoSitePlus regulatory sites

Protein type: Cell adhesion
UniProt: Q9Y446

Modified sites with a known effect (2):
- Y195 phosphorylation: PGGLDDRySLVSEQL | function: intracellular localization | note: desmosome disassembly and function | PMID 25501895
- S285 phosphorylation: APSVRSLsLSLADSG | function: molecular association, regulation; intracellular localization | process: cell adhesion, induced; cell motility, inhibited | protein binding: 14-3-3 sigma (induced) | note: strong  plasma  membrane  association  with  or  without  14-3-3 sigma overexpression in WT cells; Mutants unable to associate with 14-3-3 sigma, display decreased adhesion and increased motility. | PMID 24124604; 29678907
